TSP1 in adipose metabolism and obesity
Thrombospondin 1 in Metabolic Diseases. Linda S. Gutierrez, et al. Front Endocrinol (Lausanne). 2021;12:638536. PMC8040975, F4

TSP1 in adipose metabolism and obesity. TSP1 activates the latent form of transforming growth factor beta1 (TGFβ1), consequently promoting the recruitment of leukocytes, the influx of macrophages to the adipose tissue, and the release of inflammatory cytokines and adipokines. TGFβ1 will also contribute to fibrosis of adipose tissues by inducing the transcription of pro-fibrotic genes. By interacting with TSP1, CD47 suppresses the mitochondrial metabolism in brown adipose cells, therefore exhibiting a pro-obesity effect. TSP1 interacts with the hormone leptin by activating the JAK/STATs pathway. Increased plasma levels of leptin are correlated with high body fatness. The dashed arrow indicates a probable but yet unexplained association with obesity. CD36 facilitates the uptake of free fatty acids (FFA) into adipose cells, but it can also promote the apoptosis of endothelial cells, decreasing angiogenesis. Perhaps, this could contribute to the lower vascularization observed in white adipose tissues during the progression of this condition (dashed arrow). Finally, CD36 can regulate adipogenesis and expansion of adipose cells by activating the signal transducer and activator of transcription 3 (STAT3) signaling.

Candidate Homo sapiens genes, from OCR of the figure and alias matching: CD36, CD47, STAT3, TGFB1
